Type: protein
Organism: Homo sapiens

Curated causal relations that act on it:
- DCC (Netrin receptor DCC) up-regulates the activity of [this protein].
  Evidence (PMID 12827203; Homo sapiens): DCC activation by a netrin-1 gradient creates a high-level [Ca2+]i gradient by triggering LCC activity and by stimulating the cAMP–PKA pathway, which further activates LCC in the plasma membrane (PM) and Ca2+ channels in the ER.
- PRKACA (cAMP-dependent protein kinase catalytic subunit alpha) up-regulates the activity of [this protein] by phosphorylation at Ser1897 (LLRKANPsRCHSRES).
  Evidence (PMID 28119464; Mus musculus): These findings reveal an essential role for _1C phosphorylation at Ser1928 in stimulating CaV1.2 channel activity and vasoconstriction by AKAP-targeted PKA upon exposure to increased glucose and in diabetes
- PRKD1 (Serine/threonine-protein kinase D1) up-regulates [this protein] by phosphorylation at Ser1981 (ASLGRRAsFHLECLK).
  Evidence (PMID 22100296; Homo sapiens): Both the expression of a dominant-negative mutant of pkd and the mutation of serine 1884 but not serine 1930, putative targets of pkd, strongly reduced l-type calcium currents and single channel activity without affecting the channel's expression at the plasma membrane. Our results suggest that serine 1884 is essential for the regulation of hcav1.2 by pkd.
- SRC (Proto-oncogene tyrosine-protein kinase Src) up-regulates the activity of [this protein] by phosphorylation at Tyr2217 (ELQDSRVyVSSL).
  Evidence (PMID 17942635; Homo sapiens, HEK-293 cell): Cotransfection of human embryonic kidney (HEK)-293 cells with hCa(v)1.2b and c-Src resulted in tyrosine phosphorylation of the calcium channel, which was prevented by nitration of tyrosine residues by peroxynitrite. Whole cell calcium currents were reduced by 58 + 5% by the Src kinase inhibitor PP2 and 64 + 6% by peroxynitrite.
- Isradipine (chemical) down-regulates the activity of [this protein] by chemical inhibition.
  Evidence (PMID 10072735; Homo sapiens): The protein expression as measured by3H-(+)-PN 200-110-binding (Bmax) and Western Blot analysis withcalsequestrin as reference was similar in left ventricular failing and non-failing myocardium. However, both werereduced in atrial compared to ventricular tissue in failing and non-failing hearts. The KDremained unchanged.

Regulated entity: CACNA1C
Identifier: Q13936
Protein name: Voltage-dependent L-type calcium channel subunit alpha-1C